A drug

Properties:
* Formula: C49H71N9O16
* Exact mass: 1041.5019
* Mol weight: 1042.14

Efficacy:
* Antineoplastic, Diagnostic aid

Name of this drug: Vipivotide tetraxetan (USAN/INN)
KEGG drug D11697

Comment:
* Treatment of and imaging agent for prostate cancer

Cross-references:
* CAS: 1702967-37-0
* PubChem: 405226563
